Mammary Neoplasms, Experimental
Organism: Homo sapiens
Source: DisGeNet, disease

Members (155):
ABCG2, ACSL1, ACTB, ACTG1, ACTN4, ADCY5, AFP, AGTR2, ALCAM, ANXA1, ANXA4, AQP1, AURKA, BASP1, BRCA1, CAPZB, CASK, CCND1, CCNH, CD44, CDC42, CDH1, CDK4, CDK6, CDKL2, CDS1, CNN3, COL5A1, CSN2, CSN3, DBI, DDR1, DES, DUSP6, EEF1A1, EFEMP1, EGFR, EIF5A, ENO1, EPCAM, EPHX1, ERBB2, ESR1, ESR2, EZR, FABP4, FN1, FURIN, G0S2, GATA3
GATM, GDA, GGT1, GH1, GLYCAM1, GNAI2, GSS, H3-3A, HBA2, HMOX1, HNRNPA1, HNRNPAB, HRAS, ID1, ID3, ID4, IGF1, IL10, IL6ST, INSIG1, KITLG, KRT5, KRT71, LGALS7B, LIN7A, LNPEP, LPL, LSR, MAP2K7, MDH2, MGP, MIF, MMP9, MPZL1, MRC2, NCOA1, NSMF, OXT, PADI4, PDGFA, PEBP1, PGAM1, PGR, PHB1, PIK3R1, PKM, PLK2, PPARA, PRDX2, PRL
PRLR, PSMA4, PSME1, PTBP1, PTGER1, PTGS1, PTK2, PTN, RAN, RASA1, RASGRF2, RB1, RBP1, RBP4, RCN1, RNPEP, RPL3, RPL6, RPS14, S100A6, S1PR1, SCARB1, SCD, SELENOP, SGK1, SLC12A2, SLC25A10, SNCG, SNRPD3, SOD2, SOX9, SPINT2, SPP1, SRSF2, STAT3, STAT5A, STMN1, TF, TFF1, TGFA, THRSP, TKT, TLE4, TNFSF10, TPM3, TRPS1, TSC22D1, TUBB2B, UBE2I, UCP2
VAMP8, XDH, XIAP, XRCC3, YWHAZ